auto adhesion enabled by mipb (D. rerio)
GO-CAM causal activity model. Organism: Danio rerio.
Gene products: mipb

Activities:
1. activity of mipb [direct assay: PMID 34440774]
   is causally upstream of or within homophilic cell-cell adhesion [direct assay: PMID 34440774]